TIAL1 (TIA1 cytotoxic granule associated RNA binding protein like 1)
Homo sapiens, OmniPath curated transcription factor targets

Targets, with the resources that list them (1):
- PF4 (platelet factor 4): HTRIdb, TRRUST; PMID 9207209
